slc11a2 (ZFIN:ZDB-GENE-021115-1)
Organism: Danio rerio
Type: Gene Ontology causal activity model

Annotated activities:
- slc11a2 has iron ion transmembrane transporter activity [PMID 12393445]
- slc11a2 acts causally upstream of or within embryonic hemopoiesis [PMID 9007251]
- slc11a2 acts causally upstream of or within response to iron ion [PMID 18987288]
- slc11a2 acts causally upstream of or within response to copper ion [PMID 18987288]
- slc11a2 acts causally upstream of or within response to metal ion [PMID 18987288]
- slc11a2 acts causally upstream of or within hemoglobin biosynthetic process [PMID 12393445]